MNXR159467: Uptake of Losartan-N2-glucuronide / Losartan-M7 into hepatocytes

Reaction: chloride (MNXM735978) [side 1] + Losartan-N2-glucuronide / Losartan-M7 (MNXM744779) [side 2] = chloride (MNXM735978) [side 2] + Losartan-N2-glucuronide / Losartan-M7 (MNXM744779) [side 1]
Mass and charge balanced. Transport between compartments.
Compounds:
- chloride (MNXM735978; chebi:17996), Cl, charge -1, SMILES [Cl-]
- Losartan-N2-glucuronide / Losartan-M7 (MNXM744779; biggM:lstnm7), C28H31ClN6O7, charge 0, SMILES CCCCC1=NC(Cl)=C(CO)N1CC1=CC=C(C2=CC=CC=C2C2=NN(C3OC(C(=O)O)C(O)C(O)C3O)N=N2)C=C1

The same reaction in each source database:
- BiGG LSTNM7thc (Uptake of Losartan-N2-glucuronide / Losartan-M7 into hepatocytes): Chloride [extracellular] + Losartan-N2-glucuronide / Losartan-M7 [cytosol] = Chloride [cytosol] + Losartan-N2-glucuronide / Losartan-M7 [extracellular]
